Candidate Homo sapiens genes, from OCR of the figure and alias matching: PAXX, RIF1, SHLD1, SHLD3, SHLD2, XRCC4, LIG4, PARP1, POLE, RAD52, LIG1, EXO1, BRCA1, BRCA2, RAD51

Caption: DNA double-strand breaks (DSBs) are repaired by non-homologous DNA end joining (NHEJ), alternative end joining (a-EJ), single-strand annealing (SSA) and homologous recombination (HR). NHEJ is the predominant DSB repair pathway (bold arrow). Pathway choice is largely dictated by the availability of homology (called microhomology if the length is less than 20 bp) between the DNA end overhangs. NHEJ requires either no microhomology or, more often, 1–4 bp of terminal microhomology. a-EJ typically requires microhomology of at least 2 bp (usually more) and less than 20 bp. SSA requires homology of typically more than 50 bp, and the homology requirement for HR is typically more than 100 bp. The exposure of terminal (micro)homology is partly determined by the extent of DNA end protection versus nucleolytic resection. TP53-binding protein 1 (53BP1) and its effectors, RAP1-interacting factor 1 (RIF1), the shieldin complex (comprising shieldin complex subunit 1 (SHLD1), SHLD2, SHLD3 and revertibility protein 7 homologue (REV7)), the conserved telomere maintenance component 1 (CTC1)–oligonucleotide/oligosaccharide-binding fold-containing protein 1 (STN1)–telomere length regulation protein TEN1 homologue (TEN1) (CST) complex and polymerase-α (Polα) protect the ends from extensive resection. By contrast, CtBP-interacting protein (CtIP) and the MRE11–RAD50–NBS1 (MRN) endonuclease first nick one strand near the 5′ end and then degrade the strand in a 3′ to 5′ direction towards the end, thereby creating a short 3′ overhang, which is suitable for a-EJ. Poly(ADP-ribose) polymerase 1 (PARP1) and Polθ are important for a-EJ. The nucleases Bloom syndrome protein (BLM)–DNA replication ATP-dependent helicase/nuclease DNA2 and exonuclease 1 (EXO1) can mediate longer resection in a 5′ to 3′ manner, and replication protein A (RPA) protects the resulting single-stranded DNA (ssDNA) to facilitate HR and SSA. Annealing of homologous sequences by RAD52 is important for SSA, and the 3′ non-homologous ssDNA flaps are cut by XPF–ERCC1 before ligation by DNA ligase 1 (LIG1). RAD51, breast cancer type 1 susceptibility protein (BRCA1), BRCA2 and RAD54 are essential to promote HR. The (micro)homology regions within the repair products are labelled with colour; the proteins highlighted with colour are those essential for the corresponding pathways. DNA-PKcs, DNA-dependent protein kinase catalytic subunit; PAXX, paralogue of XRCC4 and XLF; XLF, XRCC4-like factor.
Paper: The molecular basis and disease relevance of non-homologous DNA end joining. Bailin Zhao, et al. Nat Rev Mol Cell Biol. ;21(12):765-781. PMC8063501, F2
Pathway figure: DSB repair pathway choice
